Compound: Quinoxyfen
KEGG compound C18892

## Properties
Formula: C15H8Cl2FNO
Exact mass: 306.9967
Mol weight: 308.13

## Classification
Pesticides > Pesticides > Fungicides > Others

## Cross-references
CAS: 124495-18-7
PubChem: 124489564
ChEBI: 82040
